Organism: Bacillus cereus (strain ZK / E33L)

Sub-pathway: phosphatidylethanolamine from CDP-diacylglycerol
Step 2 of 2: Phosphatidylserine decarboxylase proenzyme, gene psd (BCE33L4083), UniProt Q634K5, EC 4.1.1.65
  a 1,2-diacyl-sn-glycero-3-phospho-L-serine + H(+) = a 1,2-diacyl-sn-glycero-3-phosphoethanolamine + CO2 [RHEA:20828]
  Cofactors: pyruvate
  Location: Cell membrane; Peripheral membrane protein
  Function: Catalyzes the formation of phosphatidylethanolamine (PtdEtn) from phosphatidylserine (PtdSer).
  Evidence for the pathway: by sequence model

Pathway: phosphatidylethanolamine biosynthesis (phospholipid metabolism) in Bacillus cereus (strain ZK / E33L).
